nickel subsulfide
organism not stated, Comparative Toxicogenomics Database, MeSH C017557

Nickel subsulfide results in increased activity of promoter:
- CXCL8 (PMID 11978798)

Nickel subsulfide results in decreased activity of protein:
- GRIN2A (PMID 21182900)

Nickel subsulfide results in increased activity of protein:
- GRIN2B (PMID 21182900)

Interactions in context:
- CAT protein results in decreased susceptibility to nickel subsulfide (PMID 11162780)
